Relations of Homo sapiens SMAD9-IT1 in Comparative Toxicogenomics Database, through Pathway Commons

SMAD9-IT1 is affected by propofol [PMID 35238236].